MNXR143308: PPTGS KT

Reaction: undecaprenyl diphosphate (MNXM1364680) + Peptidoglycan subunit of P.putida KT2440 (MNXM6376) = Undecaprenyl-diphospho-N-acetylmuramoyl-(N-acetylglucosamine)-L-ala-D-glu-meso-2,6-diaminopimeloyl-D-ala-D-ala (MNXM739668)
Not balanced or not checked.

The same reaction in each source database:
- BiGG PPTGS_KT (PPTGS KT): H+ + Undecaprenyl diphosphate + Peptidoglycan subunit of P.putida KT2440 = Undecaprenyl-diphospho-N-acetylmuramoyl-(N-acetylglucosamine)-L-ala-D-glu-meso-2,6-diaminopimeloyl-D-ala-D-ala
